N-Acetylornithine
KEGG compound C00437
Also called: N2-Acetyl-L-ornithine

Properties
  Formula: C7H14N2O3
  Exact mass: 174.1004
  Mol weight: 174.20

Reactions
  N-Acetylornithine + H2O <=> Acetate + L-Ornithine (R00669, EC 3.5.1.14, 3.5.1.16)
  N-Acetylornithine + L-Glutamate <=> L-Ornithine + N-Acetyl-L-glutamate (R02282, EC 2.3.1.35)
  N-Acetylornithine + 2-Oxoglutarate <=> N-Acetyl-L-glutamate 5-semialdehyde + L-Glutamate (R02283, EC 2.6.1.11)
  Carbamoyl phosphate + N-Acetylornithine <=> Orthophosphate + N-Acetyl-L-citrulline (R07245, EC 2.1.3.9)

Pathways
  Arginine biosynthesis (map00220)
  Metabolic pathways (map01100)
  Biosynthesis of secondary metabolites (map01110)
  2-Oxocarboxylic acid metabolism (map01210)
  Biosynthesis of amino acids (map01230)

Modules
  Ornithine biosynthesis, glutamate => ornithine (M00028)
  Arginine biosynthesis, glutamate => acetylcitrulline => arginine (M00845)

Cross-references
  CAS: 6205-08-9
  PubChem: 3726
  ChEBI: 16543 181895
  PDB-CCD: AOR[PDBj]
  J-GLOBAL: J37.495D
